vaninolol
Cavia, Comparative Toxicogenomics Database, MeSH C088562

Interactions in context:
- vaninolol binds to and results in decreased activity of ADRB1 protein (PMID 8043010)
